# acetolactate decarboxylase
KEGG ortholog K01575
Symbol: alsD, budA, aldC
EC: 4.1.1.5

## Reactions catalysed
(S)-2-Acetolactate <=> (R)-Acetoin + CO2 (R02948)

## Pathways
Butanoate metabolism (map00650)
C5-Branched dibasic acid metabolism (map00660)
Biosynthesis of secondary metabolites (map01110)
2-Oxocarboxylic acid metabolism (map01210)

## Functional classification
Enzymes > 4. Lyases > 4.1  Carbon-carbon lyases > 4.1.1  Carboxy-lyases > 4.1.1.5  acetolactate decarboxylase

## Genes in model organisms
Bacillus subtilis subsp. subtilis 168: alsD

## Cross-references
COG: COG3527
GO: 0047605

## References
Monnet C et al. Regulation of branched-chain amino acid biosynthesis by alpha-acetolactate decarboxylase in Streptococcus thermophilus. Lett Appl Microbiol 36:399-405 (2003) doi:10.1046/j.1472-765x.2003.01326.x
